Reaction: H2O + Protein tyrosine phosphate <-> Phosphate + Protein tyrosine (SABIO-RK)

Homo sapiens: protein-tyrosine-phosphatase (EC 3.1.3.48), EYA2 (O00167). Source: Dephosphorylation of the C-terminal tyrosyl residue of the DNA damage-related histone H2A.X is mediated by the protein phosphatase eyes absent (PMID 19351884).
  Protein tyrosine phosphate + H2O => Protein tyrosine + Phosphate; rate law Michaelis-Menten; recombinant; concentration(unknown compound) 1e-08 M, kcat 5.1 s^-1, concentration(Protein tyrosine phosphate) 0 to 0.0002 M, Km(Protein tyrosine phosphate) 1.9e-06 M
  H2O + Protein tyrosine phosphate => Phosphate + Protein tyrosine; rate law Michaelis-Menten; recombinant; concentration(Protein tyrosine phosphate) 0 to 0.0002 M, Km(Protein tyrosine phosphate) 8e-05 M, concentration(unknown compound) 1e-08 M, kcat 0.9 s^-1
Homo sapiens: protein-tyrosine-phosphatase (EC 3.1.3.48), EYA3 (Q99504). Source: Dephosphorylation of the C-terminal tyrosyl residue of the DNA damage-related histone H2A.X is mediated by the protein phosphatase eyes absent (PMID 19351884).
  H2O + Protein tyrosine phosphate => Phosphate + Protein tyrosine; rate law Michaelis-Menten; recombinant; concentration(Protein tyrosine phosphate) 0 to 0.0002 M, Km(Protein tyrosine phosphate) 1.8e-06 M, concentration(unknown compound) 1e-08 M, kcat 5.2 s^-1
  H2O + Protein tyrosine phosphate => Protein tyrosine + Phosphate; rate law Michaelis-Menten; recombinant; Km(Protein tyrosine phosphate) 7.2e-05 M, concentration(unknown compound) 1e-08 M, kcat 0.9 s^-1